6-hydroxy-2-[(4-glucosyl-hydroxyphenyl)methyl]-1-benzofuran-3-one (cpd35474) in ModelSEED biochemistry

formula C21H22O10, charge 0, mass 434.399; SMILES O=C1c2ccc(O)cc2OC1C(O)c1ccc(O[C@@H]2O[C@H](CO)[C@@H](O)[C@H](O)[C@H]2O)cc1; InChIKey UVOXSNFRLNPJEB-YIHJJGCDSA-N

MetaCyc CPD-17480

Formed in:
- Donor-H2 + 2-[hydroperoxy-(4-glucosyl-hydroxyphenyl)methyl]-6-hydroxy-1-benzofuran-3-one <=> H2O + Acceptor + 6-hydroxy-2-[(4-glucosyl-hydroxyphenyl)methyl]-1-benzofuran-3-one (rxn40502, EC 1.11.2.-)
Consumed in:
- 6-hydroxy-2-[(4-glucosyl-hydroxyphenyl)methyl]-1-benzofuran-3-one => H2O + hispidol-4'-O-beta-D-glucoside (rxn47585)